Thiamine diphosphate biosynthesis in Vibrio campbellii (strain ATCC BAA-1116)

Class: Cofactor biosynthesis

Member: Phosphomethylpyrimidine synthase, gene thiC (VIBHAR_00366), UniProt A7N141, EC 4.1.99.17
  5-amino-1-(5-phospho-beta-D-ribosyl)imidazole + S-adenosyl-L-methionine = 4-amino-2-methyl-5-(phosphooxymethyl)pyrimidine + CO + 5'-deoxyadenosine + formate + L-methionine + 3 H(+) [RHEA:24840]
  Cofactors: [4Fe-4S] cluster
  Evidence for the pathway: by sequence model
Member: Thiazole synthase, gene thiG (VIBHAR_00362), UniProt A7N137, EC 2.8.1.10
  [ThiS sulfur-carrier protein]-C-terminal-Gly-aminoethanethioate + 2-iminoacetate + 1-deoxy-D-xylulose 5-phosphate = [ThiS sulfur-carrier protein]-C-terminal Gly-Gly + 2-[(2R,5Z)-2-carboxy-4-methylthiazol-5(2H)-ylidene]ethyl phosphate + 2 H2O + H(+) [RHEA:26297]
  Location: Cytoplasm
  Function: Catalyzes the rearrangement of 1-deoxy-D-xylulose 5-phosphate (DXP) to produce the thiazole phosphate moiety of thiamine. Sulfur is provided by the thiocarboxylate moiety of the carrier protein ThiS. In vitro, sulfur can be provided by H(2)S.
  Evidence for the pathway: by sequence model
Member: tRNA sulfurtransferase, gene thiI (VIBHAR_01178), UniProt A7MYC5, EC 2.8.1.4
  [ThiI sulfur-carrier protein]-S-sulfanyl-L-cysteine + a uridine in tRNA + 2 reduced [2Fe-2S]-[ferredoxin] + ATP + H(+) = [ThiI sulfur-carrier protein]-L-cysteine + a 4-thiouridine in tRNA + 2 oxidized [2Fe-2S]-[ferredoxin] + AMP + diphosphate [RHEA:24176]
  [ThiS sulfur-carrier protein]-C-terminal Gly-Gly-AMP + S-sulfanyl-L-cysteinyl-[cysteine desulfurase] + AH2 = [ThiS sulfur-carrier protein]-C-terminal-Gly-aminoethanethioate + L-cysteinyl-[cysteine desulfurase] + A + AMP + 2 H(+) [RHEA:43340]
  Location: Cytoplasm
  Evidence for the pathway: by sequence model

Sub-pathway: 4-methyl-5-(2-phosphoethyl)-thiazole from 5-(2-hydroxyethyl)-4-methylthiazole
Step 1 of 1: Hydroxyethylthiazole kinase, gene thiM (VIBHAR_06843), UniProt A7N7S2, EC 2.7.1.50
  5-(2-hydroxyethyl)-4-methylthiazole + ATP = 4-methyl-5-(2-phosphooxyethyl)-thiazole + ADP + H(+) [RHEA:24212]
  Cofactors: Mg(2+)
  Evidence for the pathway: by sequence model

Sub-pathway: thiamine phosphate from 4-amino-2-methyl-5-diphosphomethylpyrimidine and 4-methyl-5-(2-phosphoethyl)-thiazole
Step 1 of 1: Thiamine-phosphate synthase, gene thiE (VIBHAR_06844), UniProt A7N7S3, EC 2.5.1.3
  2-[(2R,5Z)-2-carboxy-4-methylthiazol-5(2H)-ylidene]ethyl phosphate + 4-amino-2-methyl-5-(diphosphooxymethyl)pyrimidine + 2 H(+) = thiamine phosphate + CO2 + diphosphate [RHEA:47844]
  2-(2-carboxy-4-methylthiazol-5-yl)ethyl phosphate + 4-amino-2-methyl-5-(diphosphooxymethyl)pyrimidine + 2 H(+) = thiamine phosphate + CO2 + diphosphate [RHEA:47848]
  4-methyl-5-(2-phosphooxyethyl)-thiazole + 4-amino-2-methyl-5-(diphosphooxymethyl)pyrimidine + H(+) = thiamine phosphate + diphosphate [RHEA:22328]
  Cofactors: Mg(2+)
  Function: Condenses 4-methyl-5-(beta-hydroxyethyl)thiazole monophosphate (THZ-P) and 2-methyl-4-amino-5-hydroxymethyl pyrimidine pyrophosphate (HMP-PP) to form thiamine monophosphate (TMP).
  Evidence for the pathway: by sequence model
